Ccr6
Organism: Mus musculus
Protein name: C-C chemokine receptor type 6

Ligands in cell-cell communication lists:
1. Ccl20 (C-C motif chemokine 20): listed by Baccin 2020, Cain 2020, CellChatDB v2, CellTalkDB, ConnectomeDB2025, LIANA mouse consensus, NicheNet v1, OmniPath ligrecextra, Skelly 2018, Yuzwa 2016; CCL signalling; secreted signaling; KEGG: mmu04060; inferred from the human pair; stimulation; Chemokine; secreted ligand; curators' verdict: not expressed; PMID 24218476, 10521347, 12081481, 9169459, 9223454, 9294137, 11035086, 12964882, 22633458, 10498628, 10699158, 32541785, 10488147
2. Defb1 (Beta-defensin 1): listed by Baccin 2020, Cain 2020, OmniPath ligrecextra, Skelly 2018; secreted ligand; curators' verdict: not expressed; PMID 10521347, 25122636, 25585877, 12149255, 20068036
3. Defb3 (Beta-defensin 3): listed by Baccin 2020, ConnectomeDB2025, OmniPath ligrecextra; stimulation; secreted ligand; curators' verdict: not expressed; PMID 11714836, 10521347, 25585877, 20483750, 20068036, 25122636, 26198319
4. Defb4 (Beta-defensin 4): listed by Baccin 2020, Cain 2020; secreted ligand; curators' verdict: not expressed
5. A0A0R4J0D9: listed by OmniPath ligrecextra; stimulation; PMID 10521347, 25585877, 20483750, 20068036, 25122636, 11714836, 26198319
6. Agt (Angiotensinogen): listed by NicheNet v1; predicted
7. Anxa1 (Annexin A1): listed by NicheNet v1; predicted
8. Apln (Apelin): listed by NicheNet v1; predicted
9. App (Amyloid-beta precursor protein): listed by NicheNet v1; predicted
10. C3 (Complement C3): listed by NicheNet v1; predicted
11. Ccl19 (C-C motif chemokine 19): listed by NicheNet v1; predicted
12. Ccl21a (C-C motif chemokine 21a): listed by NicheNet v1; predicted
13. Ccl25 (C-C motif chemokine 25): listed by NicheNet v1; predicted
14. Ccl28 (C-C motif chemokine 28): listed by NicheNet v1; predicted
15. Ccl5 (C-C motif chemokine 5): listed by NicheNet v1; predicted
16. Cort (Cortistatin): listed by NicheNet v1; predicted
17. Cxcl1 (Growth-regulated alpha protein): listed by NicheNet v1; predicted
18. Cxcl10 (C-X-C motif chemokine 10): listed by NicheNet v1; predicted
19. Cxcl11 (C-X-C motif chemokine 11): listed by NicheNet v1; predicted
20. Cxcl12 (Stromal cell-derived factor 1): listed by NicheNet v1; predicted
21. Cxcl13 (C-X-C motif chemokine 13): listed by NicheNet v1; predicted
22. Cxcl16 (C-X-C motif chemokine 16): listed by NicheNet v1; predicted
23. Cxcl2 (C-X-C motif chemokine 2): listed by NicheNet v1; predicted
24. Cxcl5 (C-X-C motif chemokine 5): listed by NicheNet v1; predicted
25. Cxcl9 (C-X-C motif chemokine 9): listed by NicheNet v1; predicted
26. Defb10 (Beta-defensin 10): listed by Cain 2020
27. Defb14 (Beta-defensin 14): listed by OmniPath ligrecextra; PMID 23390582, 20483750, 11714836
28. Defb2 (Beta-defensin 2): listed by ConnectomeDB2025; PMID 11714836
29. Defb5 (Beta-defensin 5): listed by OmniPath ligrecextra; stimulation; PMID 10521347, 25585877, 20483750, 20068036, 25122636, 11714836, 26198319
30. Defb7 (Beta-defensin 7): listed by Cain 2020
31. Gal (Galanin peptides): listed by NicheNet v1; predicted
32. Gm13306: listed by NicheNet v1; predicted
33. Hc: listed by NicheNet v1; predicted
34. Hebp1 (Heme-binding protein 1): listed by NicheNet v1; predicted
35. Insl5 (Insulin-like peptide INSL5): listed by NicheNet v1; predicted
36. Kng1 (Kininogen-1): listed by NicheNet v1; predicted
37. Nms (Neuromedin-S): listed by NicheNet v1; predicted
38. Nmu (Neuromedin-U): listed by NicheNet v1; predicted
39. Npb (Neuropeptide B): listed by NicheNet v1; predicted
40. Npw: listed by NicheNet v1; predicted
41. Npy (Pro-neuropeptide Y): listed by NicheNet v1; predicted
42. Pdyn (Proenkephalin-B): listed by NicheNet v1; predicted
43. Penk (Proenkephalin-A): listed by NicheNet v1; predicted
44. Pf4 (Platelet factor 4): listed by NicheNet v1; predicted
45. Pmch (Pro-MCH): listed by NicheNet v1; predicted
46. Pnoc (Prepronociceptin): listed by NicheNet v1; predicted
47. Pomc (Pro-opiomelanocortin): listed by NicheNet v1; predicted
48. Ppbp: listed by NicheNet v1; predicted
49. Ppy (Pancreatic polypeptide prohormone): listed by NicheNet v1; predicted
50. Pyy (Peptide YY): listed by NicheNet v1; predicted
51. Rln3 (Relaxin-3): listed by NicheNet v1; predicted
52. Saa1 (Serum amyloid A-1 protein): listed by NicheNet v1; predicted
53. Sst (Somatostatin): listed by NicheNet v1; predicted
54. Tnfsf10 (Tumor necrosis factor ligand superfamily member 10): listed by LIANA mouse consensus